SynGO synapse annotation of Kcnc2
GO-CAM causal activity model. Organism: Rattus norvegicus.
Rationale: Kv3.2 potassium channel in presynaptic terminal of cortical interneurons, detected by immunohistochemistry and EM in rat. Experimental description: MM p.9333: male Sprague Dawley rats

Annotated activities:
1. activity of Kcnc2 [electron microscopy, immunodetection assay: PMID 10531438]
   occurs in: presynaptic membrane (part of GABA-ergic synapse (part of neocortex)) [PMID 10531438]

Gene products: Kcnc2